MNXR150714: 3Beta-Hydroxy-Delta5-Steroid Dehydrogenase

Reaction: NADH + H(+) + androst-5-ene-3,17-dione = 3beta-hydroxyandrost-5-en-17-one + NAD(+)
Mass and charge balanced.
Compounds:
- NADH (MNXM10; chebi:57945), C21H27N7O14P2, charge -2, SMILES NC(=O)C1=CN([C@@H]2O[C@H](COP(=O)([O-])OP(=O)([O-])OC[C@H]3O[C@@H](N4C=NC5=C4N=CN=C5N)[C@H](O)[C@@H]3O)[C@@H](O)[C@H]2O)C=CC1
- H(+) (MNXM1; mnx:PROTON), H, charge 1, SMILES [H+]
- androst-5-ene-3,17-dione (MNXM736128; chebi:83865), C19H26O2, charge 0, SMILES C[C@]12CCC(=O)CC1=CC[C@@H]1[C@@H]2CC[C@]2(C)C(=O)CC[C@@H]12
- 3beta-hydroxyandrost-5-en-17-one (MNXM731293; chebi:28689), C19H28O2, charge 0, SMILES C[C@]12CC[C@H](O)CC1=CC[C@@H]1[C@@H]2CC[C@]2(C)C(=O)CC[C@@H]12
- NAD(+) (MNXM8; chebi:57540), C21H26N7O14P2, charge -1, SMILES NC(=O)C1=CC=C[N+]([C@@H]2O[C@H](COP(=O)([O-])OP(=O)([O-])OC[C@H]3O[C@@H](N4C=NC5=C4N=CN=C5N)[C@H](O)[C@@H]3O)[C@@H](O)[C@H]2O)=C1
EC numbers: 1.1.1; 1.1.1.145 (3beta-hydroxy-Delta(5)-steroid dehydrogenase); 1.1.1.51 (3(or 17)beta-hydroxysteroid dehydrogenase)

The same reaction in each source database:
- BiGG HMR_1967 (3Beta-Hydroxy-Delta5-Steroid Dehydrogenase): H+ + Nicotinamide adenine dinucleotide - reduced + Androst-5-Ene-3,17-Dione = Nicotinamide adenine dinucleotide + Dehydroepiandrosterone
- BiGG HMR_1968 (3Beta-Hydroxy-Delta5-Steroid Dehydrogenase): H+ + Nicotinamide adenine dinucleotide - reduced + Androst-5-Ene-3,17-Dione = Nicotinamide adenine dinucleotide + Dehydroepiandrosterone
- KEGG R09957 (dehydroepiandrosterone:NAD+ oxidoreductase): Dehydroepiandrosterone + NAD+ <=> 5-Androstene-3,17-dione + NADH + H+
- MetaCyc RXN66-342: 3-beta-hydroxyandrost-5-en-17-one + NAD+ <=> androst-5-ene-3,17-dione + NADH + H+
- Rhea 43932: 3beta-hydroxyandrost-5-en-17-one + NAD(+) = androst-5-ene-3,17-dione + NADH + H(+)
- SABIO-RK 7900: NAD+ + 3beta-Hydroxyandrost-5-en-17-one = NADH + H+ + Androst-5-ene-3,17-dione
- ModelSEED rxn16804 (dehydroepiandrosterone:NAD+ oxidoreductase; R09957; dehydroepiandrosterone dehydrogenase): NAD + DHA = NADH + H+ + 5-Androstene-3,17-dione
- VMH HMR_1967: Nicotinamide adenine dinucleotide + 3beta-hydroxyandrost-5-en-17-one => h + Nicotinamide adenine dinucleotide - reduced + Androst-5-Ene-3,17-Dione
- VMH HMR_1968: Nicotinamide adenine dinucleotide + 3beta-hydroxyandrost-5-en-17-one => h + Nicotinamide adenine dinucleotide - reduced + Androst-5-Ene-3,17-Dione
